Text mining of the figure suggests these Homo sapiens genes: NCOA2, NCOA1, HTR2A, HSP90AB1, ADRA1A, PIK3CG, ADRA1B, AR, CHRM3, IL6, ADRB1, PPARD, ADRB2, PTGER3, DRD1, PTGS2, PLAU, RXRA, PPARG, TP53, HMOX1, EGLN1, KDR, MMP1, PPP3CA, CDK2, JUN, ESR2, BCL2, NOS3, GSK3B, ESR1, VEGFA, CHRNA7, NOS2, ADH1C, CYP2C9, GSTM2, TNF, CYP3A4, CCL2, GSTM1, SELE, MAPK14, MAEA

Caption: Multiple targets and multiple signal pathways of Huang Qin-Bai Shao (HQ-BS) herb pair against cancer. (A) Target KEGG signal pathway network. (B) Modulation by HQ-BS herb pair of pathways in cancer. Red labels represent HQ-BS herb pair-related targets or signal pathways, green labels represent other proteins in cancer pathway, and white labels represent other related signal pathways.
Paper: A Network Pharmacology Approach to Explore the Potential Mechanisms of Huangqin-Baishao Herb Pair in Treatment of Cancer. Tian Xu, et al. Med Sci Monit. 2020;26:e923199-1-e923199-11. PMC7346753, Figure 2
Pathway figure: Multiple targets and multiple signal pathways of Huang Qin-Bai Shao (HQ-BS) herb pair against cancer
